phosphatidylinositol 3,4,5-triphosphate
Cavia porcellus, Comparative Toxicogenomics Database, MeSH C060974

Interactions in context:
- PTEN protein affects the abundance of phosphatidylinositol 3,4,5-triphosphate (PMID 21097842)
